Organism: Citrifermentans bemidjiense (strain ATCC BAA-1014 / DSM 16622 / JCM 12645 / Bem) (Geobacter bemidjiensis)

Sub-pathway: cob(II)yrinate a,c-diamide from sirohydrochlorin (anaerobic route)
Step 6 of 10: Cobalt-precorrin-5B C(1)-methyltransferase, gene cbiD (Gbem_3544), UniProt B5EC81, EC 2.1.1.195
  Co-precorrin-5B + S-adenosyl-L-methionine = Co-precorrin-6A + S-adenosyl-L-homocysteine [RHEA:26285]
  Function: Catalyzes the methylation of C-1 in cobalt-precorrin-5B to form cobalt-precorrin-6A.
  Evidence for the pathway: by sequence model

Pathway: adenosylcobalamin biosynthesis (cofactor biosynthesis) in Citrifermentans bemidjiense (strain ATCC BAA-1014 / DSM 16622 / JCM 12645 / Bem) (Geobacter bemidjiensis).
